# mmu-miR-541-5p

Organism: Mus musculus
Source: miRTarBase
Content: experimentally tested microRNA to target interactions; genes are those of the organism named

Weak evidence from HITS-CLIP, PMID 21258322 (3):
- Celf5 (CUGBP, Elav-like family member 5)
- Ttc9c (tetratricopeptide repeat domain 9C)
- Zfp811 (zinc finger protein 811)

Weak evidence from HITS-CLIP, PMID 23142080 (3):
Bet1l, Efna5, Gm5460

Weak evidence from HITS-CLIP, PMID 25083871 (3):
- Oip5 (Opa interacting protein 5)
- Rbbp9 (retinoblastoma binding protein 9, serine hydrolase)
- Wnt11 (WNT family member 11)
